Organism: Homo sapiens

Regulation collected from pathway and interaction resources:
AR (Androgen receptor) regulates transcription of [this gene product] [HTRIdb; PMID 20610535]
STAT6 (Signal transducer and activator of transcription 6) regulates transcription of [this gene product] [PAZAR; PMID 21828071]

Intercellular roles and location: intracellular, transmembrane

Target: ZNF219
Identifier: Q9P2Y4
Protein name: Zinc finger protein 219